Kinetic measurements of one enzymatic reaction
Bacillus sp.: quorum-quenching N-acyl-homoserine lactonase (EC 3.1.1.81), aiiA (Q9L8R8). Source: Specificity and enzyme kinetics of the quorum-quenching N-Acyl homoserine lactone lactonase (AHL-lactonase) (PMID 14734559).
  forward direction; rate law Michaelis-Menten; recombinant; pH 7.4, 22 °C; concentration(N-Butyryl-L-homoserine lactone) 0.0003 to 0.02 M, kcat 37.63 s^-1, Km(N-Butyryl-L-homoserine lactone) 0.00511 M, kcat/Km(N-Butyryl-L-homoserine lactone) 7360 M^-1 s^-1, concentration(unknown compound) 1e-06 M

Reaction: H2O + N-Butyryl-L-homoserine lactone <-> N-Butyryl-L-homoserine (SABIO-RK)
MetaNetX Reaction: MNXR151185
MetaCyc Reaction: RXN-10050